[3H]histidine
Type: synthetic organic

Targets:
- Peptide transporter 3 [SLC15A3] (non-selective; human; PMID 11336635)
- Peptide transporter 4 [SLC15A4] (non-selective; human; PMID 16289537, 27543355, 22950754, 27845049)
- Sodium-coupled neutral amino acid transporter 5 [SLC38A5] (non-selective; human)